# EXO1
Organism: Homo sapiens
Identifier: Q9UQ84
Protein name: Exonuclease 1

Regulation collected from pathway and interaction resources:
ATR (Serine/threonine-protein kinase ATR) activates (majority of sources) or inhibits EXO1 [ACSN, REACH, SPIKE, dbPTM; PMID 11438669, 11877377, 15459660, 15798197, 15867354, 17102137, 17116885, 17296725, 17384638, 17582221, 18048416, 18677104, 18756267, 19282663, 19622404, 19793801, 20019063, 24705021, 25956864, 17525332]
ATM (Serine-protein kinase ATM) inhibits (majority of sources) or activates EXO1 [ACSN, REACH, RLIMS-P, SIGNOR, SPIKE, Sparser; PMID 11438669, 11877377, 12607003, 15459660, 15867354, 15964794, 16163361, 17303408, 18048416, 18756267, 20019063, 23847781, 23675572, 24705021, 25956864, 26240375, 17525332]
CHEK2 (Serine/threonine-protein kinase Chk2) inhibits EXO1 [ACSN, SIGNOR; PMID 11438669, 15459660, 15810020, 15867354, 17464182, 18048416, 18566216, 18756267, 20019063, 20690856]
CHEK1 (Serine/threonine-protein kinase Chk1) acts on EXO1 [PhosphoSite, Sparser; PMID 18048416, 22222486, 31053472]
PCNA (DNA sliding clamp PCNA) inhibits EXO1 [BioGRID, ELM, HINT, SPIKE, Wang; PMID 20970388, 15225546, 16189514]
MYC (Myc proto-oncogene protein) activates EXO1 [SPIKE; PMID 17093053]
Signalling regulators without a cited paper, each acts on EXO1: PRKAA1 [PhosphoSite]
Signalling regulators without a cited paper, each activates EXO1: RECQL [Wang]
E2F4 (Transcription factor E2F4) regulates transcription of EXO1 [ENCODE-proximal, HTRIdb, PAZAR, ReMap, DoRothEA confidence B; PMID 17531812]
TCF3 (Transcription factor E2-alpha) represses transcription of EXO1 [ExTRI, TRRUST, DoRothEA confidence D; PMID 19698732]
hsa-miR-1908-5p targets the mRNA of EXO1 [miRTarBase; PMID 32454462]
Small molecules without a cited paper, each acts on EXO1: 135410875, 3385, 60953 [CancerDrugsDB]
Phosphorylation at Ser714 by ATR [REACH, dbPTM; PMID 24705021, 25956864, 17525332, 18048416]
Phosphorylation at Ser746 by CHEK1 [PhosphoSite, Sparser; PMID 31053472]; PRKAA1 [PhosphoSite]
Binding partners, no direction known: BLM [BioGRID, DIP, HINT; PMID 18971343, 31153714]; MLH1 [ELM, HINT, HPRD, Lit-BM-17, SPIKE; PMID 19015241, 11427529, 11429708, 12810663, 14676842, 21533173, 22222486, 32814904, 17148452, 16189514, 18157157]; MSH2 [BioGRID, ELM, HINT, HPRD, Lit-BM-17, SPIKE; PMID 10856833, 9788596, 35166826, 11427529, 11429708, 14676842, 19015241, 22222486, 33961781, 16189514, 18157157]; RBBP8 [HINT, IntAct; PMID 21052091, 26807646]; YWHAB [HINT, Lit-BM-17; PMID 21533173, 22222486, 24255178, 35271311]; YWHAE [HINT, Lit-BM-17; PMID 21533173, 22222486, 35271311]; YWHAG [HINT, Lit-BM-17; PMID 22222486, 35271311]; YWHAH [HINT, Lit-BM-17; PMID 22222486, 33961781, 35271311]; YWHAQ [HINT, Lit-BM-17; PMID 22222486, 35271311]; YWHAZ [HINT, Lit-BM-17; PMID 21533173, 22222486, 35271311]

Intercellular roles and location: intracellular